NDP-2-amino-2,6-dideoxy-D-galactose
KEGG compound C21318

Properties:
  Formula: C11H22NO13P2R

Reactions:
  NDP-2-amino-4-oxo-2,6-dideoxy-D-galactose <=> NDP-2-amino-2,6-dideoxy-D-galactose (R11433)
  NDP-2-amino-2,6-dideoxy-D-galactose <=> NDP-2-methylamino-2,6-dideoxy-D-galactose (R11434, EC 2.1.1.-)

Pathways:
  Biosynthesis of enediyne antibiotics (map01059)
  Biosynthesis of secondary metabolites (map01110)

Cross-references:
  PubChem: 319902565
